stearidonate biosynthesis (cyanobacteria) (MetaCyc pathway; reactions matched in BKMS-react)

- sn-1 acyl-lipid omega-3 desaturase (ferredoxin) (EC 1.14.19.36): a 1-gamma-linolenoyl 2-acyl-sn-glycerol 3-phosphate + 2 reduced ferredoxin + O2 + 2 H+ = a 1-stearidonoyl 2-acyl-sn-glycerol 3-phosphate + 2 oxidized ferredoxin + 2 H2O
   note: natural substrates, generic, protein
   ids: MetaCyc RXN-16070; BRENDA BR51438
Gene names in square brackets are Swiss-Prot proteins with that EC number.